Sophorose
KEGG compound C08250
Also called: alpha-Sophorose; 2-O-beta-D-Glucopyranosyl-beta-D-glucopyranose

Properties:
* Formula: C12H22O11
* Exact mass: 342.1162
* Mol weight: 342.2965

Reactions:
* 1,2-beta-D-Glucan(n) + (n-2) Orthophosphate <=> Sophorose + (n-2) D-Glucose 1-phosphate (R11128, EC 2.4.1.333)
* 1,2-beta-D-Glucan + H2O <=> Sophorose + 1,2-beta-D-Glucan (R12634, EC 3.2.1.214)

Classification:
* Compounds with biological roles > Carbohydrates > Oligosaccharides > Disaccharides

Cross-references:
* CAS: 20880-64-2
* PubChem: 10449
* ChEBI: 1230
* NIKKAJI: J278.897G
